# molibresib
Type: synthetic organic

Targets:
bromodomain containing 2 [BRD2] (inhibitor, inhibition; pIC50 7.5; human; PMID 21568322)
bromodomain containing 3 [BRD3] (inhibitor, inhibition; pIC50 7.4; human; PMID 21568322)
bromodomain containing 4 [BRD4] (inhibitor, inhibition; pEC50 6.2; human; PMID 21568322)
bromodomain containing 4 [BRD4] (inhibitor, inhibition; pIC50 7.4; human; PMID 21568322)